A compound

## Properties
Formula: C62H106N3O35R

## Pathways
Glycosphingolipid biosynthesis - lacto and neolacto series (map00601)
Metabolic pathways (map01100)

## Networks
Blood group carbohydrate antigen biosynthesis (nt06035)

The compound described above: IV3NeuAc,III3Fuc-nLc4Cer
KEGG compound C22485
Also called: Neu5Ac-alpha2->3Gal-beta1->4(Fuc-alpha1->3)GlcNAc-beta1->3Gal-beta1->4Glc-beta1->1'Cer

## Comment
Same as: G00063

## Cross-references
PubChem: 497619844
